Organism: Mammalia
Source: CORUM 5.0

Subunits:
- MOB4
- PPP2CA
- PPP2R1A
- STRN
- Strip1

Complex: STRIPAK complex